Networks presenting the functional protein-protein interactions of the (A) 97 down- and (C) 67 upregulated proteins related to the GO term “protein phosphorylation” (GO:0006468)
Gigantol Targets Cancer Stem Cells and Destabilizes Tumors via the Suppression of the PI3K/AKT and JAK/STAT Pathways in Ectopic Lung Cancer Xenografts. Nattanan Losuwannarak, et al. Cancers (Basel). 2019 Dec;11(12):2032. PMC6966687, F3

Networks presenting the functional protein-protein interactions of the (A) 97 down- and (C) 67 upregulated proteins related to the GO term “protein phosphorylation” (GO:0006468). The significant nodes of each network are identified and rebuilt as a network of CSC linked pathways. (B) According to the KEGG pathways database, significant nodes of the downregulated proteins were labeled with red for the PI3K-AKT signaling pathway (hsa04151) with FDR 4.08e−13 and blue for the JAK-STAT signaling pathway (hsa04630) with false discovery rate (FDR) 2.80e−09. (D) Significant nodes of upregulated proteins were labeled with red for the ErbB signaling pathway (hsa04012) with FDR 1.28 × 10−9

Possible Homo sapiens genes, matched automatically to the figure's text: ALK, SMO, LATS2, RICTOR, LIPE, AKT2, MTOR, LTK, MELK, SNRK, AURKA, FASTK, ABL2, TEK, TEC, PASK, MASTL, PAK2, MUSK, PNCK
Possible Mus musculus genes, matched automatically to the figure's text: Alk, Smo, Lats2, Rictor, Lipe, Akt2, Mtor, tk, Ltk, Melk, Snrk, Aurka, Fastk, Abl2, Tek, Tec, Pask, ap, tu, Mastl, Pak2, Musk, Pnck
